Regulator: ATP13A1
Type: protein
Organism: Homo sapiens
Identifier: Q9HD20
Protein name: Endoplasmic reticulum transmembrane helix translocase

Targets:
ATP13A1 up-regulates Proliferation (phenotype) (indirect). PMID 29650961
ATP13A1 down-regulates Apoptosis (phenotype) (indirect). PMID 29650961